Pathway figure: Schematic diagram
Paper: FOXC1 promotes HCC proliferation and metastasis by Upregulating DNMT3B to induce DNA Hypermethylation of CTH promoter. Zhuoying Lin, et al. J Exp Clin Cancer Res. 2021;40:50. PMC7852227, Fig. 7
Automatic matches of the figure's words to Homo sapiens gene names (unchecked): ELK1, FOXC1, DNMT3B, TH, CTH, NDUFA13

Caption: Schematic diagram. A schematic diagram of the role of ROS-FOXC1-cysteine-ROS positive feedback loop in HCC proliferation and metastasis. ROS upregulates FOXC1 expression through the ERK1/2-p-ELK1 signaling pathway. High-expression of FOXC1 induced the DNA hypermethylation of CTH promoter and CTH gene silencing through upregulating DNMT3B expression, which resulted in the decrease of cysteine levels and increases of ROS levels. The antioxidant NAC inhibits ROS-mediated FOXC1 upregulation, thereby inhibiting ROS-FOXC1-cysteine-ROS signaling-mediated HCC proliferation, migration and invasion
